Reaction: Hydroxylamine + Methyl glutarate <-> Methanol + Glutarylhydroxamate (SABIO-RK)

Rattus norvegicus: omega-amidase (EC 3.5.1.3).
  Hydroxylamine + Methyl glutarate => Glutarylhydroxamate + Methanol; rate law Michaelis-Menten; pH 8, 30 °C; Vmax 0.0001267 mol s^-1 g^-1, Km(Methyl glutarate) 0.052 M, concentration(unknown compound) 0.04 mg/ml, concentration(Hydroxylamine) 0.02 M
  Hydroxylamine + Methyl glutarate => Methanol + Glutarylhydroxamate; rate law Michaelis-Menten; pH 8, 30 °C; Km(Hydroxylamine) 0.0036 M, concentration(unknown compound) 0.04 mg/ml, concentration(Hydroxylamine) 0 to 0.02 M, Vmax 0.0001267 mol s^-1 g^-1